Pathway: adenosylcobalamin biosynthesis
Organism: Neisseria meningitidis serogroup C / serotype 2a (strain ATCC 700532 / DSM 15464 / FAM18)

Class: Cofactor biosynthesis

Sub-pathway: precorrin-2 from uroporphyrinogen III
Step 1 of 1: Siroheme synthase, gene cysG (NMC1096), UniProt A1KU10, EC 2.1.1.107, 1.3.1.76, 4.99.1.4
  uroporphyrinogen III + 2 S-adenosyl-L-methionine = precorrin-2 + 2 S-adenosyl-L-homocysteine + H(+) [RHEA:32459]
  precorrin-2 + NAD(+) = sirohydrochlorin + NADH + 2 H(+) [RHEA:15613]
  siroheme + 2 H(+) = sirohydrochlorin + Fe(2+) [RHEA:24360]
  Evidence for the pathway: by sequence model

Sub-pathway: sirohydrochlorin from precorrin-2
Step 1 of 1: Siroheme synthase, gene cysG (NMC1096), UniProt A1KU10, EC 2.1.1.107, 1.3.1.76, 4.99.1.4
  uroporphyrinogen III + 2 S-adenosyl-L-methionine = precorrin-2 + 2 S-adenosyl-L-homocysteine + H(+) [RHEA:32459]
  precorrin-2 + NAD(+) = sirohydrochlorin + NADH + 2 H(+) [RHEA:15613]
  siroheme + 2 H(+) = sirohydrochlorin + Fe(2+) [RHEA:24360]
  Evidence for the pathway: by sequence model
